Gata1: innate immunity interactions
Curated in InnateDB. Organism: Mus musculus.

Gata1 physically associates with Med1 (physical association). pull down, PMID 11724781
Gata1 transcriptionally up-regulates Ms4a2 (transcriptional regulation; Ms4a2 DNA). electrophoretic mobility supershift assay, mast cell, mast cell line, PMID 12496417
Nfatc1 physically associates with Gata1 (physical association). anti tag coimmunoprecipitation, epithelial cell, embryonic kidney cell line, PMID 15229217
Nfatc2 physically associates with Gata1 (physical association). anti tag coimmunoprecipitation, epithelial cell, embryonic kidney cell line, PMID 15229217